Type: chemical
Organism: Homo sapiens

Targets:
1. [this chemical] down-regulates the activity of JAK1 by chemical inhibition. PMID 23061804
2. [this chemical] down-regulates the activity of JAK2 by chemical inhibition. PMID 23061804

Regulator: ruxolitinib phosphate
Identifier: CHEBI:66917